Pathway: L-phenylalanine degradation
Organism: Neurospora crassa (strain ATCC 24698 / 74-OR23-1A / CBS 708.71 / DSM 1257 / FGSC 987)

Class: Amino-acid degradation

Sub-pathway: acetoacetate and fumarate from L-phenylalanine
Step 3 of 6: 4-hydroxyphenylpyruvate dioxygenase, gene B23G1.170, UniProt Q872T7, EC 1.13.11.27
  3-(4-hydroxyphenyl)pyruvate + O2 = homogentisate + CO2 [RHEA:16189]
  Cofactors: Fe cation
